PDHK4
Homo sapiens, Phospho.ELM

Substrates and sites (1):
- PDHA1 (pyruvate dehydrogenase E1 subunit alpha 1): S293 ELQTYRYHGHSMSDPGVSYRT; S300 HGHSMSDPGVSYRTREEIQEV; PMID 11486000, 16436377
